Fahraeus_Effect_0 (Physiome JSim model)

MODEL NUMBER: 0138 MODEL NAME: Fahraeus_Effect SHORT DESCRIPTION: This model illustrates the variation in blood hematocrit seen in narrow tubes from the blood hematocrit at the tube outlet. END OF MML CODE DETAILED DESCRIPTION: This model shows the variation of tube hematocrit as a function of discharge hematocrit and inside diameter of the tube based on the observations of Fahraeus and the empirical formulation by Pries et al. It has been noted and confirmed that in small tubes the ratio of red blood cell velocity and the plasma velocity differ resulting in a difference in the hematocrit inside the tube from that of the discharge or supply.
To illustrate this point take an extreme case where the cells go twice as fast as the plasma through the tube. The supply and the discharge hemtocrit must be equal so in order to have the same hematocrit leaving the tube outlet we must have half the hematocrit in the tube at any given time as is in the supply or discharge.
The following expression was developed by Pries et al in 1990 (see reference below) to represent tube hematocrit as a function of discharge hematocrit and tube diameter the for the compilation of data from literature at the time documenting the Fahraeus effect.
Ht ---- = Hd + (1 + Hd) * (1 + 1.7*exp(-0.415D) - 0.6*exp(-0.011D) Hd
KEY WORDS: Fahraeus, Effect, Tube hematocrit, Discharge hematocrit, Narrow tubes, In vitro, Microcirculation
REFERENCES: Pries AR, Secomb TW, Gaehtgens P and Gross JF. Blood flow in microvascular networks: Experiments and simulation. Circulation Research 67:826-834, 1990
Fahraeus R., The suspension stability of the blood. Physiological Review 9:241-274, 1929.
REVISION HISTORY: Created by Brian Carlson Modified by Micah Nicholson for fomatting on April 8, 2009
JSim SOFTWARE COPYRIGHT AND REQUEST FOR ACKNOWLEDGMENT OF USE:
JSim software was developed with support from NIH grants HL088516, and HL073598. Please cite these grants in any publication for which this software is used and send one reprint of published abstracts or articles to the address given below. Academic use is unrestricted. Software may be copied so long as this copyright notice is included.
Contact Information:
The National Simulation Resource, Director J. B. Bassingthwaighte, Department of Bioengineering, University of Washington, Seattle, WA 98195-5061


Rules and equations
- Ht = Hd * (Hd + (1 - Hd) * (1 + exp(time * (-0.415)) * 1.7 - exp(time * (-0.011)) * 0.6))

Parameters
Hd = 0.1